MNXR196013: reaction in the MetaNetX namespace

Reaction: Campestanol (MNXM1371754) = 5alpha-campestan-3-one (MNXM735167)
Not balanced or not checked.

The same reaction in each source database:
- KEGG R07466: 5alpha-Campestan-3-one <=> Campestanol
